Clarithromycin lactobionate
KEGG drug D07710
Also called: Klacid (TN)

## Properties
* Formula: C38H69NO13. C12H22O12
* Exact mass: 1105.588
* Mol weight: 1106.2492

## Efficacy
* Antibacterial, Protein biosynthesis inhibitor

## Targets
* 50S ribosomal subunit

## Pathways of the targets
* Ribosome (ko03010)

## Metabolism
* Enzyme: CYP3A4

## Interactions
* CYP inhibition: CYP3A4
* Transporter inhibition: ABCB1

## Class
* Antibacterial
* DG01551  Macrolide antibiotic
* DG01874  14-membered ring macrolide antibiotic
* Metabolizing enzyme substrate
* DG01633  CYP3A/CYP3A4 substrate
* DG02913  CYP3A4 substrate
* Metabolizing enzyme inhibitor
* DG02852  CYP3A/CYP3A4 inhibitor
* DG01522  CYP3A4 inhibitor
* Transporter inhibitor
* DG01622  ABCB1 inhibitor

## Classification
* Anatomical Therapeutic Chemical (ATC) classification > J ANTIINFECTIVES FOR SYSTEMIC USE > J01 ANTIBACTERIALS FOR SYSTEMIC USE > J01F MACROLIDES, LINCOSAMIDES AND STREPTOGRAMINS > J01FA Macrolides > J01FA09 Clarithromycin
* Drug groups > Antibacterial > DG01551  Macrolide antibiotic > DG01874  14-membered ring macrolide antibiotic > DG00605  Clarithromycin
* Drug groups > Metabolizing enzyme substrate > DG01633  CYP3A/CYP3A4 substrate > DG02913  CYP3A4 substrate > DG00605  Clarithromycin
* Drug groups > Metabolizing enzyme inhibitor > DG02852  CYP3A/CYP3A4 inhibitor > DG01522  CYP3A4 inhibitor > DG00605  Clarithromycin
* Drug groups > Transporter inhibitor > DG01622  ABCB1 inhibitor > DG00605  Clarithromycin
* Antimicrobials > Antibacterials > Protein biosynthesis inhibitor > Macrolide
* Drug metabolizing enzymes and transporters [br08309.html] > Drug metabolizing enzymes
* Drug metabolizing enzymes and transporters [br08309.html] > Drug transporters

## Comment
* ATC code: J01FA09
* Chemical structure group: DG00605
* Product (DG00605): D00276<JP/US>

## Cross-references
* CAS: 135326-55-5
* PubChem: 51092006
* LigandBox: D07710
